A KEGG ortholog group

Functional classification:
KEGG Orthology (KO) > Not Included in Pathway or Brite > Unclassified: genetic information processing > Viral proteins

This ortholog is Chlorovirus DNA primase.
KEGG ortholog K27335
